# Threonine/serine transporter tdcC (tdcC, Z4468, UniProt P0AAD9); also called H(+)/threonine-serine symporter

Organism: Escherichia coli K-12 MG1655
Location: Cell inner membrane; Multi-pass membrane protein
General function: Involved in transporter activity
Specific function: Involved in the import of threonine and serine into the cell, with the concomitant import of a proton (symport system)

## Gene Ontology
Component: cell part; integral to membrane; intrinsic to membrane; membrane part
Function: transporter activity
Process: establishment of localization; transport

## References
PMID 11258796, PMID 11206551